Source: MiMeDB, the Microbial Metabolites Database

## Reactions (main precursor => main product)
alpha-maltose 1-phosphate => Phosphate; enzyme: Alpha-1,4-glucan:maltose-1-phosphate maltosyltransferase; found in 22 microbes, among them Picrophilus torridus, Methylacidiphilum infernorum, Bifidobacterium animalis, Arcanobacterium haemolyticum, Corynebacterium pseudotuberculosis, Mycobacterium bovis, Mycobacterium tuberculosis, Myxococcus xanthus, Rhodospirillum rubrum, Salinibacter ruber DSM 13855, Rhodobacter sphaeroides, Burkholderia pseudomallei, Bifidobacterium longum, Chlorobium tepidum, Corynebacterium glutamicum, Xanthomonas campestris, Pseudomonas aeruginosa, Streptomyces coelicolor, Mycobacterium smegmatis; source RHEA

Reaction type: Transfer of an alpha-1,4-glucan:maltose-1-phosphate maltosyl group